Organism: Homo sapiens
Source: CollecTRI2
Regulator class: transcription cofactor
Content: signed links from curated resources and from text mining of abstracts (ExTRI2); counts in brackets are statements of an increase or a decrease

Activated targets (12):
- ABCB1 (ATP binding cassette subfamily B member 1): ExTRI2; PMID 34161330
- ADAMTS1 (ADAM metallopeptidase with thrombospondin type 1 motif 1): ExTRI2; PMID 37254794
- BCL11A (BCL11 transcription factor A): ExTRI2, Pavlidis2021 (1 up, 1 down); PMID 23444401
- BMAL1 (basic helix-loop-helix ARNT like 1): ExTRI2; PMID 25453762
- CDH2 (cadherin 2): ExTRI2; PMID 29305962
- CHD8 (chromodomain helicase DNA binding protein 8): ExTRI2; PMID 21447119
- CLOCK (clock circadian regulator): ExTRI2; PMID 25453762
- ERBB2 (erb-b2 receptor tyrosine kinase 2): ExTRI2; PMID 30967373
- EZH2 (enhancer of zeste 2 polycomb repressive complex 2 subunit): ExTRI2; PMID 36681835
- KLF1 (KLF transcription factor 1): ExTRI2; PMID 23444401
- MAP2K7 (mitogen-activated protein kinase kinase 7): ExTRI2; PMID 36603431
- PLS3 (plastin 3): ExTRI2; PMID 36812914

Repressed targets (34):
- CD86 (CD86 molecule): ExTRI2; PMID 37813864
- NTN1 (netrin 1): ExTRI2; PMID 26154507
- HBG2 (hemoglobin subunit gamma 2): GOA; PMID 33859416
- RRAD (RRAD, Ras related glycolysis inhibitor and calcium channel regulator): ExTRI2; PMID 16574654
- CDH1 (cadherin 1): ExTRI2 (1 up, 3 down); PMID 18182442, 33419089, 29305962
- IFNG (interferon gamma): ExTRI2; PMID 23471993
- ID2 (inhibitor of DNA binding 2): ExTRI2; PMID 22302795
- TRPS1 (transcriptional repressor GATA binding 1): ExTRI2; PMID 30563971
- GFAP (glial fibrillary acidic protein): ExTRI2; PMID 23624931
- PROM1 (prominin 1): ExTRI2 (0 up, 2 down); PMID 29888111
- NOS2 (nitric oxide synthase 2): ExTRI2; PMID 33455092
- CD79A (CD79a molecule): ExTRI2, TRRUST, SIGNOR (0 up, 7 down); PMID 23071088, 19549820
- TP63 (tumor protein p63): ExTRI2; PMID 30563971
- HBG1 (hemoglobin subunit gamma 1): ExTRI2, GOA (0 up, 10 down); PMID 33859416, 23444401, 27231347, 33482089
- SQSTM1 (sequestosome 1): ExTRI2; PMID 30967373
- CDKN1B (cyclin dependent kinase inhibitor 1B): ExTRI2; PMID 30967373
- LGALS7 (galectin 7): ExTRI2; PMID 38065340
- NGFR (nerve growth factor receptor): ExTRI2; PMID 22302795
- UCP1 (uncoupling protein 1): ExTRI2; PMID 27805061
- CDKN1A (cyclin dependent kinase inhibitor 1A): ExTRI2 (1 up, 2 down); PMID 28842166, 27779108, 23403278, 34161330
- TBX21 (T-box transcription factor 21): ExTRI2; PMID 23471993
- RIPK3 (receptor interacting serine/threonine kinase 3): ExTRI2 (1 up, 8 down); PMID 31235857, 32433961, 37883227
- BAZ2A (bromodomain adjacent to zinc finger domain 2A): ExTRI2; PMID 23796711
- BGLT3 (beta globin locus transcript 3): ExTRI2; PMID 36635268
- TP53 (tumor protein p53): ExTRI2 (0 up, 4 down); PMID 31042474, 30409903, 23403278
- SOX2 (SRY-box transcription factor 2): ExTRI2 (2 up, 1 down); PMID 36075559
- HMOX1 (heme oxygenase 1): ExTRI2; PMID 21362551
- POU3F1 (POU class 3 homeobox 1): ExTRI2; PMID 22302795
- SOX9 (SRY-box transcription factor 9): ExTRI2; PMID 23519980
- JUN (Jun proto-oncogene, AP-1 transcription factor subunit): ExTRI2; PMID 22302795
- TBX3 (T-box transcription factor 3): ExTRI2; PMID 28298436
- TCF7 (transcription factor 7): ExTRI2; PMID 22290435
- PLAUR (plasminogen activator, urokinase receptor): ExTRI2; PMID 27140400
- CD4 (CD4 molecule): ExTRI2 (4 up, 3 down); PMID 15189737, 17980631

Targets with no sign in the literature, given a positive sign by the database's default rules (24):
- AIRE (autoimmune regulator): ExTRI2; PMID 32601470
- CCND1 (cyclin D1): ExTRI2; PMID 23403278
- CDKN3 (cyclin dependent kinase inhibitor 3): ExTRI2; PMID 28842166
- DMRT1 (doublesex and mab-3 related transcription factor 1): ExTRI2; PMID 35568926
- ESR1 (estrogen receptor 1): ExTRI2; PMID 31519689
- FEZF2 (FEZ family zinc finger 2): ExTRI2; PMID 32601470
- FOXO1 (forkhead box O1): ExTRI2; PMID 27760049
- IGHD (immunoglobulin heavy constant delta): ExTRI2; PMID 31042474
- ITGB1 (integrin subunit beta 1): ExTRI2; PMID 31639396
- KCTD16 (potassium channel tetramerization domain containing 16): IntAct; PMID 26859351
- LYVE1 (lymphatic vessel endothelial hyaluronan receptor 1): ExTRI2; PMID 27140400
- MAFA (MAF bZIP transcription factor A): ExTRI2; PMID 35521759
- NFKB1 (nuclear factor kappa B subunit 1): ExTRI2; PMID 35980806
- PADI1 (peptidyl arginine deiminase 1): ExTRI2; PMID 33741961
- PADI3 (peptidyl arginine deiminase 3): ExTRI2; PMID 33741961
- PAX3 (paired box 3): ExTRI2; PMID 27760049
- PHF5A (PHD finger protein 5A): ExTRI2; PMID 32228507
- PITX2 (paired like homeodomain 2): ExTRI2; PMID 22290435
- RAD51 (RAD51 recombinase): ExTRI2; PMID 30872624, 34161330
- RNASE1 (ribonuclease A family member 1, pancreatic): ExTRI2; PMID 33178683
- RNF168 (ring finger protein 168): ExTRI2; PMID 20805324
- RNF8 (ring finger protein 8): TRRUST; PMID 22531782
- TSLP (thymic stromal lymphopoietin): ExTRI2; PMID 28092372
- ZBTB16 (zinc finger and BTB domain containing 16): ExTRI2; PMID 35568926

Regulator: CHD4 (chromodomain helicase DNA binding protein 4)
